Reaction: H2O + Benzyloxycarbonyl-Leu-Leu-Arg-7-Amino-4-methylcoumarin <-> Benzyloxycarbonyl-Leu-Leu-Arg + 7-Amino-4-methylcoumarin (SABIO-RK)

Plasmodium vinckei: Cysteine endopeptidases (EC 3.4.22), Q8WQM3. Source: Critical role of amino acid 23 in mediating activity and specificity of vinckepain-2, a papain-family cysteine protease of rodent malaria parasites (PMID 12169096).
  - Benzyloxycarbonyl-Leu-Leu-Arg-7-Amino-4-methylcoumarin + H2O => 7-Amino-4-methylcoumarin + Benzyloxycarbonyl-Leu-Leu-Arg